zinc chromate (part 1 of 6)
Homo sapiens, Comparative Toxicogenomics Database, MeSH C023616

Zinc chromate results in increased phosphorylation of protein:
- ATM, ATR (PMID 19027772)

Zinc chromate affects the localization of protein:
- BRCA2, RAD51C (PMID 27449664)

Zinc chromate results in increased oxidation of protein:
- TXN, TXN2 (PMID 18328613)

Zinc chromate affects the expression of protein:
- MRE11 (PMID 25173789)

Zinc chromate results in increased expression of protein:
- MRE11 (PMID 19027772)

Interactions in context:
- [zinc chromate results in increased abundance of chromium hexavalent ion] which results in increased expression of ABCA1 mRNA (PMID 38479592)
- [zinc chromate results in increased abundance of chromium hexavalent ion] which results in decreased expression of ABHD11 mRNA (PMID 38479592)
- [zinc chromate results in increased abundance of chromium hexavalent ion] which results in decreased expression of ABI3 mRNA (PMID 38479592)
- [zinc chromate results in increased abundance of chromium hexavalent ion] which results in increased expression of ABRAXAS2 mRNA (PMID 38479592)
- [zinc chromate results in increased abundance of chromium hexavalent ion] which results in decreased expression of ACBD7 mRNA (PMID 38479592)
- [zinc chromate results in increased abundance of chromium hexavalent ion] which results in decreased expression of ACCS mRNA (PMID 38479592)
- [zinc chromate results in increased abundance of chromium hexavalent ion] which results in increased expression of ACSL4 mRNA (PMID 38479592)
- [zinc chromate results in increased abundance of chromium hexavalent ion] which results in decreased expression of ACTA2 mRNA (PMID 38479592)
- [zinc chromate results in increased abundance of chromium hexavalent ion] which results in decreased expression of ACTC1 mRNA (PMID 38479592)
- [zinc chromate results in increased abundance of chromium hexavalent ion] which results in decreased expression of ACTG1 mRNA (PMID 38479592)
- [zinc chromate results in increased abundance of chromium hexavalent ion] which results in decreased expression of ACTG2 mRNA (PMID 38479592)
- [zinc chromate results in increased abundance of chromium hexavalent ion] which results in decreased expression of ACTR1B mRNA (PMID 38479592)
- [zinc chromate results in increased abundance of chromium hexavalent ion] which results in decreased expression of ADCK1 mRNA (PMID 38479592)
- [zinc chromate results in increased abundance of chromium hexavalent ion] which results in decreased expression of ADD2 mRNA (PMID 38479592)
- [zinc chromate results in increased abundance of chromium hexavalent ion] which results in decreased expression of ADGRB2 mRNA (PMID 38479592)
- [zinc chromate results in increased abundance of chromium hexavalent ion] which results in increased expression of ADH1B mRNA (PMID 38479592)
- [zinc chromate results in increased abundance of chromium hexavalent ion] which results in decreased expression of ADISSP mRNA (PMID 38479592)
- [zinc chromate results in increased abundance of chromium hexavalent ion] which results in increased expression of ADM mRNA (PMID 38479592)
- [zinc chromate results in increased abundance of chromium hexavalent ion] which results in decreased expression of ADORA2B mRNA (PMID 38479592)
- [zinc chromate results in increased abundance of chromium hexavalent ion] which results in increased expression of ADPRHL1 mRNA (PMID 38479592)
- [zinc chromate results in increased abundance of chromium hexavalent ion] which results in decreased expression of ADRA1D mRNA (PMID 38479592)
- [zinc chromate results in increased abundance of chromium hexavalent ion] which results in decreased expression of AGAP1 mRNA (PMID 38479592)
- [zinc chromate results in increased abundance of chromium hexavalent ion] which results in increased expression of AGAP6 mRNA (PMID 38479592)
- [zinc chromate results in increased abundance of chromium hexavalent ion] which results in increased expression of AK9 mRNA (PMID 38479592)
- [zinc chromate results in increased abundance of chromium hexavalent ion] which results in decreased expression of AKAP12 mRNA (PMID 38479592)
- [zinc chromate results in increased abundance of chromium hexavalent ion] which results in increased expression of AKAP6 mRNA (PMID 38479592)
- [zinc chromate results in increased abundance of chromium hexavalent ion] which results in increased expression of AKAP9 mRNA (PMID 38479592)
- [zinc chromate results in increased abundance of chromium hexavalent ion] which results in increased expression of AKR1B10 mRNA (PMID 38479592)
- [zinc chromate results in increased abundance of chromium hexavalent ion] which results in increased expression of AKR1C3 mRNA (PMID 38479592)
- [zinc chromate results in increased abundance of chromium hexavalent ion] which results in decreased expression of AKT1 mRNA (PMID 38479592)
- [zinc chromate results in increased abundance of chromium hexavalent ion] which results in decreased expression of ALDH1B1 mRNA (PMID 38479592)
- [zinc chromate results in increased abundance of chromium hexavalent ion] which results in increased expression of ALG13 mRNA (PMID 38479592)
- [zinc chromate results in increased abundance of chromium hexavalent ion] which results in increased expression of AMPD3 mRNA (PMID 38479592)
- [zinc chromate results in increased abundance of chromium hexavalent ion] which results in increased expression of ANGPTL4 mRNA (PMID 38479592)
- [zinc chromate results in increased abundance of chromium hexavalent ion] which results in decreased expression of ANK2 mRNA (PMID 38479592)
- [zinc chromate results in increased abundance of chromium hexavalent ion] which results in increased expression of ANKFN1 mRNA (PMID 38479592)
- [zinc chromate results in increased abundance of chromium hexavalent ion] which results in decreased expression of ANKRD52 mRNA (PMID 38479592)
- [zinc chromate results in increased abundance of chromium hexavalent ion] which results in decreased expression of ANLN mRNA (PMID 38479592)
- [zinc chromate results in increased abundance of chromium hexavalent ion] which results in increased expression of ANXA1 mRNA (PMID 38479592)
- [zinc chromate results in increased abundance of chromium hexavalent ion] which results in decreased expression of AP5S1 mRNA (PMID 38479592)
- [zinc chromate results in increased abundance of chromium hexavalent ion] which results in decreased expression of APBA2 mRNA (PMID 38479592)
- [zinc chromate results in increased abundance of chromium hexavalent ion] which results in decreased expression of APBB1IP mRNA (PMID 38479592)
- [zinc chromate results in increased abundance of chromium hexavalent ion] which results in decreased expression of APOBEC3B mRNA (PMID 38479592)
- [zinc chromate results in increased abundance of chromium hexavalent ion] which results in increased expression of APOL6 mRNA (PMID 38479592)
- [zinc chromate results in increased abundance of chromium hexavalent ion] which results in decreased expression of ARAP3 mRNA (PMID 38479592)
- [zinc chromate results in increased abundance of chromium hexavalent ion] which results in increased expression of AREG mRNA (PMID 38479592)
- [zinc chromate results in increased abundance of chromium hexavalent ion] which results in decreased expression of ARHGAP10 mRNA (PMID 38479592)
- [zinc chromate results in increased abundance of chromium hexavalent ion] which results in decreased expression of ARHGEF40 mRNA (PMID 38479592)
- [zinc chromate results in increased abundance of chromium hexavalent ion] which results in increased expression of ARL6IP5 mRNA (PMID 38479592)
- [zinc chromate results in increased abundance of chromium hexavalent ion] which results in increased expression of ARMCX1 mRNA (PMID 38479592)
- [zinc chromate results in increased abundance of chromium hexavalent ion] which results in decreased expression of ARNT2 mRNA (PMID 38479592)
- [zinc chromate results in increased abundance of chromium hexavalent ion] which results in increased expression of ARRDC4 mRNA (PMID 38479592)
- [zinc chromate results in increased abundance of chromium hexavalent ion] which results in decreased expression of ARSI mRNA (PMID 38479592)
- [zinc chromate results in increased abundance of chromium hexavalent ion] which results in decreased expression of ASF1B mRNA (PMID 38479592)
- [zinc chromate results in increased abundance of chromium hexavalent ion] which results in increased expression of ASNS mRNA (PMID 38479592)
- [zinc chromate results in increased abundance of chromium hexavalent ion] which results in decreased expression of ASPM mRNA (PMID 38479592)
- [zinc chromate results in increased abundance of chromium hexavalent ion] which results in decreased expression of ASRGL1 mRNA (PMID 38479592)
- [zinc chromate results in increased abundance of chromium hexavalent ion] which results in decreased expression of ATAD2 mRNA (PMID 38479592)
- [zinc chromate results in increased abundance of chromium hexavalent ion] which results in decreased expression of ATAD3A mRNA (PMID 38479592)
- [zinc chromate results in increased abundance of chromium hexavalent ion] which results in increased expression of ATF3 mRNA (PMID 38479592)
- [zinc chromate results in increased abundance of chromium hexavalent ion] which results in increased expression of ATF4 mRNA (PMID 38479592)
- zinc chromate affects the phosphorylation of and affects the expression of ATM protein (PMID 25173789)
- [zinc chromate results in increased abundance of chromium hexavalent ion] which results in decreased expression of ATP10A mRNA (PMID 38479592)
- [zinc chromate results in increased abundance of chromium hexavalent ion] which results in increased expression of ATP2C2-AS1 mRNA (PMID 38479592)
- [zinc chromate results in increased abundance of chromium hexavalent ion] which results in increased expression of ATP6V1G1 mRNA (PMID 38479592)
- [zinc chromate results in increased abundance of chromium hexavalent ion] which results in decreased expression of ATP8B4 mRNA (PMID 38479592)
- [zinc chromate results in increased abundance of chromium hexavalent ion] which results in decreased expression of AURKA mRNA (PMID 38479592)
- [zinc chromate results in increased abundance of chromium hexavalent ion] which results in decreased expression of AURKB mRNA (PMID 38479592)
- [zinc chromate results in increased abundance of chromium hexavalent ion] which results in decreased expression of AUTS2 mRNA (PMID 38479592)
- [zinc chromate results in increased abundance of chromium hexavalent ion] which results in increased expression of AZIN1 mRNA (PMID 38479592)
- [zinc chromate results in increased abundance of chromium hexavalent ion] which results in increased expression of B2M mRNA (PMID 38479592)
- [zinc chromate results in increased abundance of chromium hexavalent ion] which results in decreased expression of BABAM2 mRNA (PMID 38479592)
- [zinc chromate results in increased abundance of chromium hexavalent ion] which results in increased expression of BAG1 mRNA (PMID 38479592)
- [zinc chromate results in increased abundance of chromium hexavalent ion] which results in decreased expression of BATF3 mRNA (PMID 38479592)
- [zinc chromate results in increased abundance of chromium hexavalent ion] which results in increased expression of BBC3 mRNA (PMID 38479592)
- [zinc chromate results in increased abundance of chromium hexavalent ion] which results in decreased expression of BCKDK mRNA (PMID 38479592)
- [zinc chromate results in increased abundance of chromium hexavalent ion] which results in increased expression of BCL6 mRNA (PMID 38479592)
- [zinc chromate results in increased abundance of chromium hexavalent ion] which results in decreased expression of BDH1 mRNA (PMID 38479592)
- [zinc chromate results in increased abundance of chromium hexavalent ion] which results in increased expression of BDP1 mRNA (PMID 38479592)
- [zinc chromate results in increased abundance of chromium hexavalent ion] which results in decreased expression of BEND3 mRNA (PMID 38479592)
- [zinc chromate results in increased abundance of chromium hexavalent ion] which results in increased expression of BHLHE40 mRNA (PMID 38479592)
- [zinc chromate results in increased abundance of chromium hexavalent ion] which results in decreased expression of BIRC5 mRNA (PMID 38479592)
- [zinc chromate results in increased abundance of chromium hexavalent ion] which results in decreased expression of BLM mRNA (PMID 38479592)
- [zinc chromate results in increased abundance of chromium hexavalent ion] which results in increased expression of BLTP1 mRNA (PMID 38479592)
- [zinc chromate results in increased abundance of chromium hexavalent ion] which results in increased expression of BMF mRNA (PMID 38479592)
- [zinc chromate results in increased abundance of chromium hexavalent ion] which results in increased expression of BMS1P10 mRNA (PMID 38479592)
- [zinc chromate results in increased abundance of chromium hexavalent ion] which results in increased expression of BNIP3 mRNA (PMID 38479592)
- [zinc chromate results in increased abundance of chromium hexavalent ion] which results in decreased expression of BOK mRNA (PMID 38479592)
- [zinc chromate results in increased abundance of chromium hexavalent ion] which results in increased expression of BPGM mRNA (PMID 38479592)
- [zinc chromate results in increased abundance of chromium hexavalent ion] which results in increased expression of BRAP mRNA (PMID 38479592)
- [zinc chromate results in increased abundance of chromium hexavalent ion] which results in decreased expression of BRI3BP mRNA (PMID 38479592)
- [zinc chromate results in increased abundance of chromium hexavalent ion] which results in decreased expression of BRIP1 mRNA (PMID 38479592)
- [zinc chromate results in increased abundance of chromium hexavalent ion] which results in increased expression of BTG2 mRNA (PMID 38479592)
- [zinc chromate results in increased abundance of chromium hexavalent ion] which results in increased expression of BTG3 mRNA (PMID 38479592)
- [zinc chromate results in increased abundance of chromium hexavalent ion] which results in increased expression of BTN3A3 mRNA (PMID 38479592)
- [zinc chromate results in increased abundance of chromium hexavalent ion] which results in decreased expression of BUB1 mRNA (PMID 38479592)
- [zinc chromate results in increased abundance of chromium hexavalent ion] which results in decreased expression of BUB1B mRNA (PMID 38479592)
- [zinc chromate results in increased abundance of chromium hexavalent ion] which results in decreased expression of C11ORF87 mRNA (PMID 38479592)
- [zinc chromate results in increased abundance of chromium hexavalent ion] which results in decreased expression of C11ORF96 mRNA (PMID 38479592)
- [zinc chromate results in increased abundance of chromium hexavalent ion] which results in decreased expression of C19ORF48P mRNA (PMID 38479592)
- [zinc chromate results in increased abundance of chromium hexavalent ion] which results in increased expression of C1D mRNA (PMID 38479592)
- [zinc chromate results in increased abundance of chromium hexavalent ion] which results in increased expression of C1QTNF1 mRNA (PMID 38479592)
- [zinc chromate results in increased abundance of chromium hexavalent ion] which results in decreased expression of C1QTNF2 mRNA (PMID 38479592)
- [zinc chromate results in increased abundance of chromium hexavalent ion] which results in decreased expression of C1QTNF6 mRNA (PMID 38479592)
- [zinc chromate results in increased abundance of chromium hexavalent ion] which results in decreased expression of C21ORF58 mRNA (PMID 38479592)
- [zinc chromate results in increased abundance of chromium hexavalent ion] which results in increased expression of C3 mRNA (PMID 38479592)
- [zinc chromate results in increased abundance of chromium hexavalent ion] which results in decreased expression of C9ORF40 mRNA (PMID 38479592)
- [zinc chromate results in increased abundance of chromium hexavalent ion] which results in decreased expression of CACNG8 mRNA (PMID 38479592)
- [zinc chromate results in increased abundance of chromium hexavalent ion] which results in increased expression of CALHM5 mRNA (PMID 38479592)
- [zinc chromate results in increased abundance of chromium hexavalent ion] which results in increased expression of CAMK1G mRNA (PMID 38479592)
- [zinc chromate results in increased abundance of chromium hexavalent ion] which results in decreased expression of CAMK2N2 mRNA (PMID 38479592)
- [zinc chromate results in increased abundance of chromium hexavalent ion] which results in increased expression of CAMLG mRNA (PMID 38479592)
- [zinc chromate results in increased abundance of chromium hexavalent ion] which results in decreased expression of CAND2 mRNA (PMID 38479592)
- [zinc chromate results in increased abundance of chromium hexavalent ion] which results in increased expression of CARD16 mRNA (PMID 38479592)
- [zinc chromate results in increased abundance of chromium hexavalent ion] which results in increased expression of CARD6 mRNA (PMID 38479592)
- [zinc chromate results in increased abundance of chromium hexavalent ion] which results in decreased expression of CARMIL1 mRNA (PMID 38479592)
- [zinc chromate results in increased abundance of chromium hexavalent ion] which results in increased expression of CASP8AP2 mRNA (PMID 38479592)
- [zinc chromate results in increased abundance of chromium hexavalent ion] which results in decreased expression of CASZ1 mRNA (PMID 38479592)
- [zinc chromate results in increased abundance of chromium hexavalent ion] which results in increased expression of CAVIN2 mRNA (PMID 38479592)
- [zinc chromate results in increased abundance of chromium hexavalent ion] which results in decreased expression of CAVIN3 mRNA (PMID 38479592)
- [zinc chromate results in increased abundance of chromium hexavalent ion] which results in decreased expression of CCDC71 mRNA (PMID 38479592)
- [zinc chromate results in increased abundance of chromium hexavalent ion] which results in decreased expression of CCDC71L mRNA (PMID 38479592)
- [zinc chromate results in increased abundance of chromium hexavalent ion] which results in decreased expression of CCDC85B mRNA (PMID 38479592)
- [zinc chromate results in increased abundance of chromium hexavalent ion] which results in increased expression of CCK mRNA (PMID 38479592)
- [zinc chromate results in increased abundance of chromium hexavalent ion] which results in increased expression of CCL3 mRNA (PMID 38479592)
- [zinc chromate results in increased abundance of chromium hexavalent ion] which results in decreased expression of CCN1 mRNA (PMID 38479592)
- [zinc chromate results in increased abundance of chromium hexavalent ion] which results in decreased expression of CCN2 mRNA (PMID 38479592)
- [zinc chromate results in increased abundance of chromium hexavalent ion] which results in decreased expression of CCNA2 mRNA (PMID 38479592)
- [zinc chromate results in increased abundance of chromium hexavalent ion] which results in decreased expression of CCNB1 mRNA (PMID 38479592)
- [zinc chromate results in increased abundance of chromium hexavalent ion] which results in increased expression of CCNB1IP1 mRNA (PMID 38479592)
- [zinc chromate results in increased abundance of chromium hexavalent ion] which results in increased expression of CCND2 mRNA (PMID 38479592)
- [zinc chromate results in increased abundance of chromium hexavalent ion] which results in decreased expression of CCNE1 mRNA (PMID 38479592)
- [zinc chromate results in increased abundance of chromium hexavalent ion] which results in decreased expression of CCNF mRNA (PMID 38479592)
- [zinc chromate results in increased abundance of chromium hexavalent ion] which results in increased expression of CCNG1 mRNA (PMID 38479592)
- [zinc chromate results in increased abundance of chromium hexavalent ion] which results in increased expression of CCNG2 mRNA (PMID 38479592)
- [zinc chromate results in increased abundance of chromium hexavalent ion] which results in decreased expression of CD248 mRNA (PMID 38479592)
- [zinc chromate results in increased abundance of chromium hexavalent ion] which results in increased expression of CD36 mRNA (PMID 38479592)
- [zinc chromate results in increased abundance of chromium hexavalent ion] which results in increased expression of CD55 mRNA (PMID 38479592)
- [zinc chromate results in increased abundance of chromium hexavalent ion] which results in increased expression of CD70 mRNA (PMID 38479592)
- [zinc chromate results in increased abundance of chromium hexavalent ion] which results in decreased expression of CDC20 mRNA (PMID 38479592)
- [zinc chromate results in increased abundance of chromium hexavalent ion] which results in decreased expression of CDC20P1 mRNA (PMID 38479592)
- [zinc chromate results in increased abundance of chromium hexavalent ion] which results in decreased expression of CDC25A mRNA (PMID 38479592)
- [zinc chromate results in increased abundance of chromium hexavalent ion] which results in decreased expression of CDC25B mRNA (PMID 38479592)
- [zinc chromate results in increased abundance of chromium hexavalent ion] which results in decreased expression of CDC42EP1 mRNA (PMID 38479592)
- [zinc chromate results in increased abundance of chromium hexavalent ion] which results in decreased expression of CDC45 mRNA (PMID 38479592)
- [zinc chromate results in increased abundance of chromium hexavalent ion] which results in decreased expression of CDC6 mRNA (PMID 38479592)
- [zinc chromate results in increased abundance of chromium hexavalent ion] which results in decreased expression of CDCA2 mRNA (PMID 38479592)
- [zinc chromate results in increased abundance of chromium hexavalent ion] which results in decreased expression of CDCA3 mRNA (PMID 38479592)
- [zinc chromate results in increased abundance of chromium hexavalent ion] which results in decreased expression of CDCA4 mRNA (PMID 38479592)
- [zinc chromate results in increased abundance of chromium hexavalent ion] which results in decreased expression of CDCA5 mRNA (PMID 38479592)
- [zinc chromate results in increased abundance of chromium hexavalent ion] which results in decreased expression of CDCA7 mRNA (PMID 38479592)
- [zinc chromate results in increased abundance of chromium hexavalent ion] which results in decreased expression of CDCA8 mRNA (PMID 38479592)
- [zinc chromate results in increased abundance of chromium hexavalent ion] which results in decreased expression of CDH4 mRNA (PMID 38479592)
- [zinc chromate results in increased abundance of chromium hexavalent ion] which results in decreased expression of CDKAL1 mRNA (PMID 38479592)
- [zinc chromate results in increased abundance of chromium hexavalent ion] which results in increased expression of CDKN1A mRNA (PMID 38479592)
- [zinc chromate results in increased abundance of chromium hexavalent ion] which results in decreased expression of CDKN2AIPNL mRNA (PMID 38479592)
- [zinc chromate results in increased abundance of chromium hexavalent ion] which results in decreased expression of CDKN2C mRNA (PMID 38479592)
- [zinc chromate results in increased abundance of chromium hexavalent ion] which results in decreased expression of CDKN3 mRNA (PMID 38479592)
- [zinc chromate results in increased abundance of chromium hexavalent ion] which results in decreased expression of CDT1 mRNA (PMID 38479592)
- [zinc chromate results in increased abundance of chromium hexavalent ion] which results in decreased expression of CENPB mRNA (PMID 38479592)
- [zinc chromate results in increased abundance of chromium hexavalent ion] which results in decreased expression of CENPH mRNA (PMID 38479592)
- [zinc chromate results in increased abundance of chromium hexavalent ion] which results in decreased expression of CENPI mRNA (PMID 38479592)
- [zinc chromate results in increased abundance of chromium hexavalent ion] which results in decreased expression of CENPM mRNA (PMID 38479592)
- [zinc chromate results in increased abundance of chromium hexavalent ion] which results in decreased expression of CENPU mRNA (PMID 38479592)
- [zinc chromate results in increased abundance of chromium hexavalent ion] which results in decreased expression of CENPW mRNA (PMID 38479592)
- [zinc chromate results in increased abundance of chromium hexavalent ion] which results in decreased expression of CEP55 mRNA (PMID 38479592)
- [zinc chromate results in increased abundance of chromium hexavalent ion] which results in increased expression of CEP97 mRNA (PMID 38479592)
- [zinc chromate results in increased abundance of chromium hexavalent ion] which results in increased expression of CFH mRNA (PMID 38479592)
- [zinc chromate results in increased abundance of chromium hexavalent ion] which results in decreased expression of CGB8 mRNA (PMID 38479592)
- [zinc chromate results in increased abundance of chromium hexavalent ion] which results in decreased expression of CHAF1B mRNA (PMID 38479592)
- [zinc chromate results in increased abundance of chromium hexavalent ion] which results in decreased expression of CHCHD5 mRNA (PMID 38479592)
- [zinc chromate results in increased abundance of chromium hexavalent ion] which results in increased expression of CHMP1B mRNA (PMID 38479592)
- [zinc chromate results in increased abundance of chromium hexavalent ion] which results in increased expression of CHMP5 mRNA (PMID 38479592)
- [zinc chromate results in increased abundance of chromium hexavalent ion] which results in decreased expression of CHMP6 mRNA (PMID 38479592)
- [zinc chromate results in increased abundance of chromium hexavalent ion] which results in decreased expression of CHRNA5 mRNA (PMID 38479592)
- [zinc chromate results in increased abundance of chromium hexavalent ion] which results in decreased expression of CHST14 mRNA (PMID 38479592)
- [zinc chromate results in increased abundance of chromium hexavalent ion] which results in increased expression of CIART mRNA (PMID 38479592)
- [zinc chromate results in increased abundance of chromium hexavalent ion] which results in increased expression of CIRSR mRNA (PMID 38479592)
- [zinc chromate results in increased abundance of chromium hexavalent ion] which results in decreased expression of CIT mRNA (PMID 38479592)
- [zinc chromate results in increased abundance of chromium hexavalent ion] which results in decreased expression of CITED4 mRNA (PMID 38479592)
- [zinc chromate results in increased abundance of chromium hexavalent ion] which results in decreased expression of CKAP2L mRNA (PMID 38479592)
- [zinc chromate results in increased abundance of chromium hexavalent ion] which results in decreased expression of CKS2 mRNA (PMID 38479592)
- [zinc chromate results in increased abundance of chromium hexavalent ion] which results in increased expression of CLCA2 mRNA (PMID 38479592)
- [zinc chromate results in increased abundance of chromium hexavalent ion] which results in increased expression of CLDN1 mRNA (PMID 38479592)
